Organism: Homo sapiens
Source: CORUM
Purification: anti bait coimmunoprecipitation; pull down
Reference: PMID 15377652

Subunits (4):
- MDC1 (mediator of DNA damage checkpoint 1): Mediator of DNA damage checkpoint protein 1
- PRKDC (protein kinase, DNA-activated, catalytic subunit): DNA-dependent protein kinase catalytic subunit
- XRCC5 (X-ray repair cross complementing 5): X-ray repair cross-complementing protein 5
- XRCC6 (X-ray repair cross complementing 6): X-ray repair cross-complementing protein 6

Complex: MGC1-DNA-PKcs-Ku complex
MDC1 directly interacts with the DNA-PKc-Ku complex and this interaction is required for efficient DNA-PK autophosphorylation and DNA damage repair.
Functions: cell cycle checkpoint signaling; nucleus; DNA repair; DNA damage response
